Regulog: PdxW - Enterobacteriales
Species: Enterobacteriales
Database: RegPrecise 3
Biological process: Pyridoxine/pyridoxal homeostasis
Effector: Pyridoxal-5-phosphate
Regulator family: GntR/MocR
Regulator type: Transcription factor
Genomes: Klebsiella pneumoniae subsp. pneumoniae MGH 78578 (1 genes); Enterobacter sp. 638 (1 genes)
Most common sites: CGTGGCCCCAT-(13)-AATGGCACTTT-(2)-ATGGAACCAGC, CGTGGTACCAC-(13)-TGTGGATCTTC-(2)-GTGGGGCCACA

Regulated gene orthologs, most conserved first:
- PF00583 (GCN5-related N-acetyltransferase (GNAT) domain): 2 of 2 genomes (KPN_00437, Ent638_0936)
